One subsystem of Curated model of A. baumannii ATCC 19606 (BioModels MODEL2406250008), a genome-scale metabolic model of Acinetobacter baumannii ATCC 19606 = CIP 70.34 = JCM 6841: 2 reactions and 11 genes.

reaction | equation | compartment | EC | gene rule | PMID
Glycine_permease | External Glycine [extracellular] -> Glycine [cytoplasm] | several | - | PROKKA_00192 or PROKKA_00810 or PROKKA_03477 or PROKKA_00466 or PROKKA_03339 or PROKKA_01870 or PROKKA_00411 or PROKKA_03663 or PROKKA_00080 or PROKKA_00977 or PROKKA_03308 | -
Glycine:sodium symporter | External Glycine [extracellular] + External Sodium cation [extracellular] -> Glycine [cytoplasm] + Sodium cation [cytoplasm] | several | - | - | -

Subsystem: GLY transport